Organism: Pseudomonas aeruginosa PAO1
Location: Cytoplasmic Membrane
General function: lipopolysaccharide core region biosynthetic process, lipopolysaccharide transport, single-species biofilm formation
Specific function: transferase activity, transferring glycosyl groups, transferase activity, transferring glycosyl groups

Protein: alpha-1,6-rhamnosyltransferase MigA (migA, PA0705); also called migA